Acyl-coenzyme A synthetase ACSM1, mitochondrial (gene ACSM1, UniProt Q08AH1, HMDBP04188, locus 16p12.3); also called Acyl-CoA synthetase medium-chain family member 1, Butyrate--CoA ligase 1, Butyryl-coenzyme A synthetase 1, Lipoate-activating enzyme, Middle-chain acyl-CoA synthetase 1

Organism: Homo sapiens
EC: 6.2.1.2, 6.2.1.25
Location: Mitochondrion matrix
General function: Involved in catalytic activity
Specific function: Has medium-chain fatty acid:CoA ligase activity with broad substrate specificity (in vitro). Acts on acids from C(4) to C(11) and on the corresponding 3-hydroxy- and 2,3- or 3,4-unsaturated acids (in vitro). Functions as GTP-dependent lipoate-activating enzyme that generates the substrate for lipoyltransferase (By similarity).
Domains: AMP-binding (PF00501)

Reactions:
reaction R01176 (experimental data)

Associated metabolites:
Butyric acid; Butyryl-CoA; Guanosine triphosphate; Magnesium; Adenosine monophosphate; Pyrophosphate; Adenosine triphosphate; Coenzyme A; Phosphate; Palmityl-CoA; Heptadecanoyl CoA; Stearoyl-CoA; Eicosanoyl-CoA; Acetyl-CoA; Propionyl-CoA; Pentanoyl-CoA; Heptanoyl-CoA; Octanoyl-CoA; Nonanoyl-CoA; Decanoyl-CoA (n-C10:0CoA); Undecanoyl-CoA; Lauroyl-CoA; Tetracosanoyl-CoA; Crotonoyl-CoA; Glutaconyl-CoA; trans-2-Hexenoyl-CoA; (2E)-Octenoyl-CoA; (2E)-Decenoyl-CoA; (2E)-Tetradecenoyl-CoA; 3Z-dodecenoyl-CoA; (2E)-Dodecenoyl-CoA; Isobutyryl-CoA; 2-Methylhexanoyl-CoA; Isovaleryl-CoA; Pristanoyl-CoA; Valeric acid; Caproic acid; Heptanoic acid; Pelargonic acid; Undecanoic acid; 2-Methylbutyryl-CoA; Acrylyl-CoA; (2E)-Hexadecenoyl-CoA; trans-Octadec-2-enoyl-CoA; Hexanoyl-CoA; Lipoyl-GMP; (S)-Lipoic acid

Pathways:
Butanoate metabolism (map00650); Butyrate Metabolism (SMP00073); Mitochondrial Beta-Oxidation of Medium Chain Saturated Fatty Acids (SMP00481); Phenylalanine metabolism (map00360); Valproic Acid Metabolism Pathway (SMP00635)

Gene Ontology:
Biological process: fatty acid biosynthetic process; energy derivation by oxidation of organic compounds; fatty acid oxidation; xenobiotic metabolic process; benzoate metabolic process; butyrate metabolic process; cholesterol homeostasis
Cellular component: mitochondrial matrix
Function: catalytic activity
Molecular function: metal ion binding; ATP binding; butyrate-CoA ligase activity; acyl-CoA ligase activity; fatty acid ligase activity; GTP binding
Process: metabolic process

References:
PMID 15489334, PMID 11470804